Organism: Mus musculus

Receptors in cell-cell communication lists:
1. Igf1r (Insulin-like growth factor 1 receptor): listed by Baccin 2020, Cain 2020, CellChatDB v2, CellTalkDB, ConnectomeDB2025, Ding 2016, LIANA mouse consensus, NicheNet v1, Skelly 2018, Yuzwa 2016; IGF signalling; secreted signaling; inferred from the human pair; GrowthFactor; secreted ligand; curators' verdict: correct; PMID 14604834, 28190785, 1852007, 2877871
2. Insr (Insulin receptor): listed by Baccin 2020, Cain 2020, CellTalkDB, LIANA mouse consensus, NicheNet v1, OmniPath ligrecextra, Skelly 2018; predicted; stimulation; GrowthFactor; secreted ligand; curators' verdict: correct; PMID 31318893, 23518924, 35660159, 26027733, 32196115, 8452530
3. Igf2r (Cation-independent mannose-6-phosphate receptor): listed by LIANA mouse consensus, OmniPath ligrecextra; PMID 32196115
4. Itga6+Itgb4: listed by CellChatDB v2, LIANA mouse consensus; IGF signalling; secreted signaling; PMID 28190785, 28873464
5. Itgav (Integrin alpha-V): listed by CellTalkDB, ConnectomeDB2025; inferred from the human pair; PMID 28190785, 19578119
6. Itgav+Itgb3: listed by CellChatDB v2, LIANA mouse consensus; IGF signalling; secreted signaling; PMID 28190785, 28873464
7. Itgb3 (Integrin beta-3): listed by CellTalkDB, ConnectomeDB2025; inferred from the human pair; PMID 28190785, 19578119
8. E9QNX9: listed by OmniPath ligrecextra; stimulation; PMID 23675206, 1852007, 21071413, 21645859, 8408032, 14604834, 35660159, 19258508, 21798082, 2877871, 12067807, 29483580, 11287679, 26027733, 23331499, 32849999, 8452530, 19029956
9. Esr1 (Estrogen receptor): listed by NicheNet v1; predicted
10. Ide (Insulin-degrading enzyme): listed by Ding 2016
11. Igfbp1 (Insulin-like growth factor-binding protein 1): listed by Yuzwa 2016
12. Igfbp2 (Insulin-like growth factor-binding protein 2): listed by Yuzwa 2016
13. Igfbp3 (Insulin-like growth factor-binding protein 3): listed by Yuzwa 2016
14. Igfbp4 (Insulin-like growth factor-binding protein 4): listed by Yuzwa 2016
15. Igfbp5 (Insulin-like growth factor-binding protein 5): listed by Yuzwa 2016
16. Igfbp6 (Insulin-like growth factor-binding protein 6): listed by Yuzwa 2016
17. Igfbp7 (Insulin-like growth factor-binding protein 7): listed by Yuzwa 2016
18. Igsf1 (Immunoglobulin superfamily member 1): listed by NicheNet v1; predicted
19. Itga6 (Integrin alpha-6): listed by ConnectomeDB2025; inferred from the human pair; PMID 22351760
20. Itgb4 (Integrin beta-4): listed by ConnectomeDB2025; inferred from the human pair; PMID 22351760
21. Rack1 (Small ribosomal subunit protein RACK1): listed by NicheNet v1; predicted
22. Trpv2 (Transient receptor potential cation channel subfamily V member 2): listed by NicheNet v1

Ligand: Igf1
Protein name: Insulin-like growth factor 1